MAF (MAF bZIP transcription factor)
Homo sapiens, OmniPath curated transcription factor targets

Targets, with the resources that list them (7):
- GCLC (glutamate-cysteine ligase catalytic subunit): CollecTRI, DoRothEA, TRRUST; PMID 16054171
- IL5 (interleukin 5): CollecTRI, DoRothEA, ExTRI, GEREDB, TRRUST; PMID 11295643, 15187104, 16498264, 17032631, 17507085
- ITGB7 (integrin subunit beta 7): CollecTRI, DoRothEA, DoRothEA-A, HTRI, HTRIdb, Pavlidis2021, ReMap, TRRUST; PMID 14998494, 17490615
- IL4 (interleukin 4): CollecTRI, CytReg, DoRothEA, ExTRI, KEGG, Pavlidis2021, TRRUST; PMID 11956291, 14688382, 15495158, 15728480, 15832295, 16498264, 17057718, 17507085 and 12 more
- CCND2 (cyclin D2): CollecTRI, DoRothEA, ExTRI, Pavlidis2021, TRRUST; PMID 14998494, 15755896, 17875808, 21163924
- MMP13 (matrix metallopeptidase 13): CollecTRI, DoRothEA, DoRothEA-A, ExTRI, HTRI, HTRIdb, SIGNOR, TRRUST; PMID 20067416
- LALBA (lactalbumin alpha): CollecTRI, DoRothEA, DoRothEA-A, NFIRegulomeDB, PAZAR; PMID 1328867
